pyochelin biosynthetic protein PchC thioesterase (pchC, PA4229)

Organism: Pseudomonas aeruginosa PAO1
Location: Cytoplasmic
General function: pyochelin biosynthetic process, biosynthetic process
Specific function: hydrolase activity, acting on ester bonds